Drug: Magnesium stearate (JP18/NF)
KEGG drug D02189

## Properties
Formula: (C18H35O2)2. Mg
Exact mass: 590.5125
Mol weight: 591.2436

## Efficacy
Pharmaceutic aid (tablet and capsule lubricant)

## Classification
Risk category of Japanese OTC drugs > Third-class OTC drugs > Inorganic and organic chemicals > Stearic acid
Drugs listed in the Japanese Pharmacopoeia > Chemicals

## Cross-references
CAS: 557-04-0
PubChem: 7849249
ChEBI: 9254
LigandBox: D02189
NIKKAJI: J43.178H
